Deposition of Ionizing Energy leads to Decreased, Population size
Key event relationship 2396, AOP-Wiki
Upstream event: Deposition of Ionizing Energy
Downstream event: Decreased, Population size

Part of:
- Deposition of ionizing energy leads to population decline via impaired meiosis (AOP 396)